Rpgr (MGI:MGI:1344037)
GO-CAM causal activity model. Organism: Mus musculus.

Annotated activities:
- Rpgr acts causally upstream of or within retina morphogenesis in camera-type eye [PMID 10725384]
- Rpgr acts causally upstream of or within cellular response to light stimulus [PMID 10725384]
- Rpgr acts causally upstream of or within eye photoreceptor cell development [PMID 12651948]
- Rpgr acts causally upstream of or within visual perception [PMID 12651948]
- Rpgr has protein binding; input Rpgrip1 [PMID 11104772]
- Rpgr has protein binding; input Nphp4 [PMID 20664800]
Other statements:
- Rpgr (located in cilium) [PMID 12651948]
- Rpgr (located in cytoplasm) [PMID 11104772]
- Rpgr (located in photoreceptor connecting cilium) [PMID 10725384]